(Gal)3 (P)2
KEGG glycan G06837

Properties:
* Mass: 664.4
* Composition: (Gal)3 (P)2

Cross-references:
* CCSD
* GlyTouCan: G24746ZT
* JCGGDB: JCGG-STR012747
